TPRG1
Organism: Homo sapiens
Identifier: Q6ZUI0
Protein name: Tumor protein p63-regulated gene 1 protein

Regulation collected from pathway and interaction resources:
- AR (Androgen receptor) regulates transcription of TPRG1 [HTRIdb, PAZAR, ReMap, DoRothEA confidence B; PMID 20610535]
- FOXP3 (Forkhead box protein P3) regulates transcription of TPRG1 [HTRIdb; PMID 20554955]
- hsa-miR-129 targets the mRNA of TPRG1 [miRTarBase; PMID 37294527]

Intercellular roles and location: intracellular